CXCL9: innate immunity interactions
Curated in InnateDB. Organism: Homo sapiens.

- CXCL9 interacts with EGR1 (physical association; CXCL9 dna). chromatin immunoprecipitation assay, prostate cancer cell line, PMID 19032775
- CXCL9 interacts with PRMT1 (physical association; CXCL9 dna). chromatin immunoprecipitation assays, epithelial cell, cervical cancer cell line, PMID 19136629
- CXCL9 interacts with STAT1 (physical association; CXCL9 dna). chromatin immunoprecipitation assays, epithelial cell, cervical cancer cell line, PMID 19136629
- PIAS1 interacts with CXCL9 (physical association; CXCL9 dna). chromatin immunoprecipitation assays, epithelial cell, cervical cancer cell line, PMID 19136629